Curated chemical-gene interactions, Comparative Toxicogenomics Database
Organism: Homo sapiens

Interactions in context:
- the compound inhibits the reaction [IL1B protein results in increased secretion of ADAMTS4 protein] (PMID 32417162)
- the compound inhibits the reaction [IL1B protein results in increased secretion of ADAMTS5 protein] (PMID 32417162)
- the compound inhibits the reaction [IL1B protein results in increased expression of NOS2 protein] (PMID 32417162)
- the compound inhibits the reaction [IL1B protein results in increased expression of PTGS2 protein] (PMID 32417162)
- the compound inhibits the reaction [IL1B protein results in increased phosphorylation of NFKBIA protein] (PMID 32417162)
- the compound inhibits the reaction [IL1B protein results in increased phosphorylation of RELA protein] (PMID 32417162)
- the compound inhibits the reaction [IL1B protein results in increased secretion of IL6 protein] (PMID 32417162)
- the compound inhibits the reaction [IL1B protein results in increased secretion of MMP13 protein] (PMID 32417162)
- the compound inhibits the reaction [IL1B protein results in increased secretion of MMP3 protein] (PMID 32417162)
- the compound inhibits the reaction [IL1B protein results in increased secretion of TNF protein] (PMID 32417162)

Effects on cell and tissue processes:
- [sodium arsenite affects amino acid metabolic process] which results in decreased abundance of the compound, in Hep G2 Cells (PMID 38734222)
- the compound inhibits the reaction [IL1B protein results in increased inflammatory response], in Knee, Cartilage, Chondrocytes, Cells, Cultured (PMID 32417162)
- the compound inhibits the reaction [[IL1B protein affects nitric oxide transport] which results in increased secretion of Nitric Oxide], in Knee, Cartilage, Chondrocytes, Cells, Cultured (PMID 32417162)
- the compound inhibits the reaction [[IL1B protein affects prostaglandin secretion] which results in increased secretion of Dinoprostone], in Knee, Cartilage, Chondrocytes, Cells, Cultured (PMID 32417162)

Compound: stachydrine (MeSH C003342)
